secondary-alcohol dehydrogenase (coenzyme-F420)
KEGG ortholog K21835
Symbol: adf
EC: 1.1.98.5

Functional classification
* KEGG Orthology (KO) > Not Included in Pathway or Brite > Unclassified: metabolism > Enzymes with EC numbers
* Enzymes > 1. Oxidoreductases > 1.1  Acting on the CH-OH group of donors > 1.1.98  With other, known, physiological acceptors > 1.1.98.5  secondary-alcohol dehydrogenase (coenzyme-F420)

Cross-references
* COG: COG2141

References
* Aufhammer SW et al. Coenzyme binding in F420-dependent secondary alcohol dehydrogenase, a member of the bacterial luciferase family. Structure 12:361-70 (2004) doi:10.1016/j.str.2004.02.010
